Organism: Homo sapiens
Source: CollecTRI2
Regulator class: transcription cofactor
Content: signed links from curated resources and from text mining of abstracts (ExTRI2); counts in brackets are statements of an increase or a decrease

Activated targets (3):
- MYC (MYC proto-oncogene, bHLH transcription factor): ExTRI2; PMID 29507187
- FOXO1 (forkhead box O1): ExTRI2; PMID 33812059
- G6PC1 (glucose-6-phosphatase catalytic subunit 1): ExTRI2; PMID 33812059

Repressed targets (7):
- CTNNB1 (catenin beta 1): ExTRI2; PMID 32070878
- WNT3A (Wnt family member 3A): ExTRI2; PMID 32070878
- NR4A2 (nuclear receptor subfamily 4 group A member 2): ExTRI2; PMID 26883362
- CCND1 (cyclin D1): ExTRI2 (0 up, 2 down); PMID 33444446
- CNBP (CCHC-type zinc finger nucleic acid binding protein): ExTRI2; PMID 27966196
- MEF2C (myocyte enhancer factor 2C): ExTRI2; PMID 26883362
- WNT5A (Wnt family member 5A): ExTRI2; PMID 32070878

Regulator: MED13 (mediator complex subunit 13)
